Data on one enzyme class from the literature (BRENDA) (part 2 of 3)
Reaction: stearoyl-[acyl-carrier protein] + 2 reduced ferredoxin [iron-sulfur] cluster + O2 + 2 H+ = oleoyl-[acyl-carrier protein] + 2 oxidized ferredoxin [iron-sulfur] cluster + 2 H2O

Dyer, D.H.; Lyle, K.S.; Rayment, I.; Fox, B.G. X-ray structure of putative acyl-ACP desaturase DesA2 from Mycobacterium tuberculosis H37Rv (2005), Protein Sci., 14, 1508-1517.
Organisms: Mycobacterium tuberculosis, Mycobacterium tuberculosis H37Rv
Metals and ions: absence of iron in both the native and selenomethionine-substituted crystals, X-ray fluorescence scan [Mycobacterium tuberculosis]
Subunits: dimer (DesA2 isoform, gel filtration) [Mycobacterium tuberculosis]
Molecular weight: unlabeled, purified DesA2 protein, MALDI-TOF, 31138 and 31345 m/z [Mycobacterium tuberculosis]
Crystal structure: DesA2 crystals grown by the method of hanging drop vapor diffusion, one metal bound per subunit which is likely Mn2+, native and selenomethionine-substituted, 2.0 A resolution X-ray structure [Mycobacterium tuberculosis]
Cloning: DesA1 overexpressed in Escherichia coli BL21-(DE3) with the natural N-terminal methionine residue as the first amino acid [Mycobacterium tuberculosis]; DesA2 overexpressed in Escherichia coli BL21-(DE3) with the natural N-terminal methionine residue as the first amino acid [Mycobacterium tuberculosis]
Purification: DesA2 isoform purified by ion exchange and gel filtration chromatographies [Mycobacterium tuberculosis]

Cho, K.; ONeill, C.M.; Kwon, S.J.; Yang, T.J.; Smooker, A.M.; Fraser, F.; Bancroft, I. Sequence-level comparative analysis of the Brassica napus genome around two stearoyl-ACP desaturase loci (2009), Plant J., 61, 591-599.
Organisms: Brassica napus
Cloning: a Brassica napus bacterial artificial chromosome, BAC, library is constructed

Luo, T.; Deng, W.; Zeng, J.; Zhang, F. Cloning and characterization of a stearoyl-acyl carrier protein desaturase gene from Cinnamomum longepaniculatum (2009), Plant Mol. Biol. Rep., 27, 13-19.
Organisms: Cinnamomum longipaniculatum
Natural substrates and products: stearoyl-[acyl-carrier-protein] + reduced acceptor + O2 -> oleoyl-[acyl-carrier-protein] + acceptor + H2O
Specific activity: 0.0000016 µmol/min/mg (activity in extracts from Escherichia coli M15 transformed with pQESAD, uninduced, with reduced spinach ferredoxin); 0.000002 µmol/min/mg (activity in extracts from Escherichia coli M15 transformed with pQESAD, uninduced, without reduced spinach ferredoxin); 0.0000075 µmol/min/mg (activity in extracts from Escherichia coli M15 transformed with pQESAD, induced, with reduced spinach ferredoxin); 0.000079 µmol/min/mg (activity in extracts from Escherichia coli M15 transformed with pQESAD, induced, without reduced spinach ferredoxin)
Localisation: plastid stroma
Source tissue: flower; leaf; seed
Molecular weight: 41800 Da (theoretical); 43500 Da (recombinant 6 x His-SAD, determined by SDS-PAGE)
pH optimum: 6 (activity assay)
Temperature optimum: 23 °C (activity assay)
pI: 5.73 (theoretical)
Cloning: into the vector pQE-30 for expression in Escherichia coli M15 cells
Purification: by gel filtration

Cao, Y.; Xian, M.; Yang, J.; Xu, X.; Liu, W.; Li, L. Heterologous expression of stearoyl-acyl carrier protein desaturase (S-ACP-DES) from Arabidopsis thaliana in Escherichia coli (2010), Protein Expr. Purif., 69, 209-214.
Organisms: Arabidopsis thaliana
Natural substrates and products: stearoyl-[acyl-carrier-protein] + reduced acceptor + O2 -> oleoyl-[acyl-carrier-protein] + acceptor + H2O
Source tissue: leaf
Molecular weight: 50500 Da (determined by SDS-PAGE)
Cloning: into the pUCm-T vector and subcloned into the vector pET30a for expression in Escherichia coli BL21DE3 cells
Purification: by Ni-NTA purification system

Shilman, F.; Brand, Y.; Brand, A.; Hedvat, I.; Hovav, R. Identification and Molecular Characterization of Homeologous ?9-Stearoyl Acyl Carrier Protein Desaturase 3 Genes from the Allotetraploid Peanut (Arachis hypogaea) (2011), Plant Mol. Biol. Rep., 29, 232-241.
Organisms: Arachis hypogaea
Expression: up-regulated (ahSAD3 is expressed exclusively during seed development)
Source tissue: seed

Schlueter, P.M.; Xu, S.; Gagliardini, V.; Whittle, E.; Shanklin, J.; Grossniklaus, U.; Schiestl, F.P. Stearoyl-acyl carrier protein desaturases are associated with floral isolation in sexually deceptive orchids (2011), Proc. Natl. Acad. Sci. USA, 108, 5696-5701.
Organisms: Ophrys sphegodes, Ophrys sphegodes subsp. sphegodes
Substrates and products: in vitro analysis of the enzyme does not show any product [Ophrys sphegodes]; lack of soluble OeSAD2 protein expression precludes its in vitro analysis [Ophrys sphegodes]; OsSAD2 is active both on 18:0-[acyl-carrier protein] DELTA9 and 16:0-[acyl-carrier protein] DELTA4 substrates producing 18:1 DELTA9 and 16:1 DELTA4 products [Ophrys sphegodes]
Function: malfunction (Ophrys SAD coding sequences are heterologously expressed in Arabidopsis under the control of the Cauliflower mosaic virus 35S RNA promoter. None of the transgenic plant lines complement the dwarf phenotype of homozygous ssi2 mutants. The presence of the OsSAD2 transgene is significantly associated with changes in unsaturated C18 and C16 FA levels in Arabidopsis leaf lipids, suggesting that OsSAD2 has enzymatic activity in Arabidopsis) [Ophrys sphegodes]; malfunction (Ophrys SAD coding sequences are heterologously expressed in Arabidopsis under the control of the Cauliflower mosaic virus 35S RNA promoter. OeSAD2 does not complement the dwarf phenotype of homozygous ssi2 mutants) [Ophrys sphegodes]; malfunction (Ophrys SAD coding sequences are heterologously expressed in Arabidopsis under the control of the Cauliflower mosaic virus 35S RNA promoter. OsSAD1 does not complement the dwarf phenotype of homozygous ssi2 mutants) [Ophrys sphegodes]; physiological function (SAD2 is a florally expressed barrier gene of large phenotypic effect and, possibly, a genic target of pollinator-mediated selection) [Ophrys sphegodes]
Source tissue: flower [Ophrys sphegodes, Ophrys sphegodes subsp. sphegodes]; leaf [Ophrys sphegodes, Ophrys sphegodes subsp. sphegodes]
Temperature optimum: 22 °C (assay at) [Ophrys sphegodes]
Cloning: OeSAD2 is not expressed as a soluble protein [Ophrys sphegodes]

Hwangbo, K.; Ahn, J.; Lim, J.; Park, Y.; Liu, J.; Jeong, W. Overexpression of stearoyl-ACP desaturase enhances accumulations of oleic acid in the green alga Chlamydomonas reinhardtii (2014), Plant Biotechnol. Rep., 8, 135-142.
Organisms: Chlamydomonas reinhardtii
Natural substrates and products: stearoyl-[acyl-carrier protein] + reduced acceptor + O2 -> oleoyl-[acyl-carrier protein] + acceptor + H2O
Cofactors: Ferredoxin
Function: metabolism (the enzyme catalyzes the conversion of stearic acid (18:0) to oleic acid (18:1) in fatty acid biosynthesis. Enzyme overexpression enhances the synthesis of oleic acid 2.4fold)
Expression: up-regulated (12-24 h after cold stress the enzyme expression is strongly increased and decreases thereafter)
Localisation: plastid

Shelley, I.J.; Nishiuchi, S.; Shibata, K.; Inukai, Y. SLL1, which encodes a member of the stearoyl-acyl carrier protein fatty acid desaturase family, is involved in cell elongation in lateral roots via regulation of fatty acid content in rice (2013), Plant Sci., 207, 12-17.
Organisms: Oryza sativa
Cofactors: Ferredoxin
Function: malfunction (a stearoyl-acyl carrier protein fatty acid desaturase mutant has decreased lateral root growth due to a defect in the cell elongation); physiological function (the enzyme is involved in cell elongation in lateral roots via regulation of fatty acid content in rice)
Source tissue: root (expressed at the lateral root tip, but not detected in the elongation zone of the crown roots)

Liu, J.; Sun, Z.; Zhong, Y.; Huang, J.; Hu, Q.; Chen, F. Stearoyl-acyl carrier protein desaturase gene from the oleaginous microalga Chlorella zofingiensis: cloning, characterization and transcriptional analysis (2012), Planta, 236, 1665-1676.
Organisms: Chromochloris zofingiensis, Chromochloris zofingiensis ATCC 30412
Substrates and products: stearoyl-[acyl-carrier protein] + reduced acceptor + O2 -> oleoyl-[acyl-carrier protein] + acceptor + H2O [Chromochloris zofingiensis, Chromochloris zofingiensis ATCC 30412]
Cofactors: Ferredoxin [Chromochloris zofingiensis]
Expression: up-regulated (exposure to HL (0.4 mM photons m-2 s-1) significantly increases the enzyme's mRNA level. Nitrogen deficiency also markedly up-regulates the expression of the enzyme. mRNA levels of the enzyme are drastically upregulated, reaching their maximum at 48 h after glucose induction) [Chromochloris zofingiensis]
Localisation: chloroplast [Chromochloris zofingiensis]; soluble [Chromochloris zofingiensis]
Subunits: x * 47040, calculated from amino acid sequence [Chromochloris zofingiensis]
Molecular weight: 47040 Da (x * 47040, calculated from amino acid sequence) [Chromochloris zofingiensis]
pI: 6.4 (calculated from amino acid sequence) [Chromochloris zofingiensis]
Cloning: expressed in Escherichia coli BL21(DE3) cells [Chromochloris zofingiensis]

Ruddle, P.; Whetten, R.; Cardinal, A.; Upchurch, R.G.; Miranda, L. Effect of DELTA9-stearoyl-ACP-desaturase-C mutants in a high oleic background on soybean seed oil composition (2014), Theor. Appl. Genet., 127, 349-358.
Organisms: Glycine max
Natural substrates and products: stearoyl-[acyl-carrier protein] + reduced acceptor + O2 -> oleoyl-[acyl-carrier protein] + acceptor + H2O
Cofactors: Ferredoxin
Function: malfunction (seed homozygous for the SACPD-C deletion averages 10.4% stearic acid and 75.9% oleic acid)
Source tissue: seed

Scaglia, B.; Cassani, E.; Pilu, R.; Adani, F. Expression of Arabidopsis thaliana S-ACP-DES3 in Escherichia coli for high-performance biodiesel production (2014), RSC Adv., 4, 63387-63392.
Organisms: Arabidopsis thaliana
Natural substrates and products: stearoyl-[acyl-carrier protein] + reduced ferredoxin [iron-sulfur] cluster + O2 + H+ -> oleoyl-[acyl-carrier protein] + oxidized ferredoxin [iron-sulfur] cluster + H2O
Subunits: x * 46000, SDS-PAGE
Molecular weight: 46000 Da (x * 46000, SDS-PAGE)
Cloning: expressed in Escherichia coli BL21 Star (DE3) cells
Application: biofuel production (biodiesel production)

de Jaeger, L.; Springer, J.; Wolbert, E.J.H.; Martens, D.E.; Eggink, G.; Wijffels, R.H. Gene silencing of stearoyl-ACP desaturase enhances the stearic acid content in Chlamydomonas reinhardtii (2017), Biores. Technol., 245, 1616-1626 .
Organisms: Chlamydomonas reinhardtii, Chlamydomonas reinhardtii 330
Natural substrates and products: stearoyl-[acyl-carrier protein] + 2 reduced ferredoxin [iron-sulfur] cluster + O2 + 2 H+ -> oleoyl-[acyl-carrier protein] + 2 oxidized ferredoxin [iron-sulfur] cluster + 2 H2O [Chlamydomonas reinhardtii, Chlamydomonas reinhardtii 330]
Cofactors: Ferredoxin [Chlamydomonas reinhardtii]
Metals and ions: Fe2+ (ferredoxin-[iron-sulfur] cluster) [Chlamydomonas reinhardtii]
Function: metabolism (under normal growth conditions, the stearoyl-ACP molecule is generally rapidly desaturated by SAD to form oleoyl-ACP inside the chloroplasts resulting in low presence of stearic acid in glycerolipids. The further desaturation or elongation of oleoyl-ACP into polyunsaturated fatty acids (PUFAs) can occur in either the chloroplast using the prokaryotic pathway, or the acyl-ACP molecules are exported outside the chloroplast as acyl-CoA molecules and enter the eukaryotic pathway) [Chlamydomonas reinhardtii]; physiological function (the enzyme converts stearic acid into oleic acid) [Chlamydomonas reinhardtii]
Expression: up-regulated (at lower temperatures plants and microalgae upregulate the expression of the SAD gene to produce more unsaturated fatty acids to maintain membrane fluidity at lower temperatures) [Chlamydomonas reinhardtii]
Localisation: chloroplast [Chlamydomonas reinhardtii]
Variants: the enzyme is silenced by artificial microRNA in the green microalga Chlamydomonas reinhardtii mutant starchless BAFJ5 mutant strain via two different constructs, which target different positions on the mRNA of stearoyl-ACP desaturase. mRNA levels for SAD are reduced after the silencing construct is induced. One strain shows reduction in SAD mRNA resulting in a doubling of the stearic acid content in triacylglycerol molecules, which shows that stearic acid production in microalgae is possible. The mRNA expression is transiently reduced upon the induction of the amiRNA construct by heat shock and nitrogen depleted growth conditions, which doubles the stearic acid content in Chlamydomonas reinhardtii [Chlamydomonas reinhardtii]
Cloning: gene FAB2, real-time quantitative PCR enzyme expression analysis [Chlamydomonas reinhardtii]

Du, H.; Huang, M.; Hu, J.; Li, J. Modification of the fatty acid composition in Arabidopsis and maize seeds using a stearoyl-acyl carrier protein desaturase-1 (ZmSAD1) gene (2016), BMC Plant Biol., 16, 137 .
Organisms: Arabidopsis thaliana, Zea mays
Function: malfunction (transgenic maize that expresses high levels of ZmSAD1 in its mature seeds shows reduced stearic acid content (1.57%) and a lower saturated to unsaturated fatty acid ratio (20.40%) relative to those (1.64% and 20.61%, respectively) of the control. Conversely, downregulation of ZmSAD1 in maize results in increased levels of stearic acid (1.78%), long-chain saturated acids (0.85%) and the ratio of saturated to unsaturated fatty acids (21.54%) relative to those (1.64%, 0.74%, and 20.61%, respectively) of the control, whereas the oleic acid (32.01%) level is significantly decreased relative to that (32.68%) of the control) [Zea mays]; seed-specific overexpression of the exogenous ZmSAD1 gene in Arabidopsis thaliana significantly reduces the content of stearic acid and the ratio of saturated to unsaturated fatty acids [Arabidopsis thaliana]
Expression: seed-specific down-regulation of endogenous AtSAD genes in Arabidopsis significantly increases the content of stearic and long-chain saturated fatty acids and the ratio of saturated to unsaturated fatty acids, whereas it significantly decreases the oleic acid content. Composition of fatty acids in the Arabidopsis seeds harbouring the exogenous ZmSAD1, anti-ZmSAD1, or ZmSAD1 RNAi constructs, overview [Arabidopsis thaliana]
Source tissue: embryo [Arabidopsis thaliana]; kernel [Zea mays]; seed [Arabidopsis thaliana]; seed (expression levels of ZmSAD1 in the mature maize embryos, ten maize embryos are excised from the mature seeds, overview) [Zea mays]; seedling [Zea mays]
Variants: ZmSAD1 overexpression (ZmSAD1), antisense ZmSAD1 (anti-ZmSAD1), and ZmSAD1 RNA interference (ZmSAD1 RNAi) constructs are generated in the pBI121 vector under control of the seed-specific FAE1 promoter. Ttransformation of the ZmSAD1 and ZmSAD1 RNAi constructs under control ofthe FAE1 promoter into maize by particle bombardment. Overexpression of ZmSAD1 changes the fatty acid composition in maize seeds, expression of seed-specific ZmSAD1 results in a decrease in the content of stearic and other saturated acids. Composition of fatty acids in the maize seeds harbouring ZmSAD1 or ZmSAD1 RNAi constructs, phenotypes, overview [Zea mays]
Cloning: gene SAD1, phylogenetic analysis [Arabidopsis thaliana]; gene SAD1, phylogenetic analysis, ZmSAD1 overexpression (ZmSAD1), antisense ZmSAD1 (anti-ZmSAD1), and ZmSAD1 RNA interference (ZmSAD1 RNAi) constructs are generated in the pBI121 vector under control of the seed-specific FAE1 promoter, recombinant expression in Arabidopsis thaliana with higher expression levels in mature seeds and immature siliques than in roots, stems, leaves, and petals. Fatty acid composition and content are modified in the transgenic Arabidopsis seeds, seed-specific overexpression of the exogenous ZmSAD1 gene significantly reduces the content of stearic acid and the ratio of saturated to unsaturated fatty acids, composition of fatty acids in the Arabidopsis seeds harbouring the exogenous ZmSAD1, anti-ZmSAD1, or ZmSAD1 RNAi constructs. Phenotypes, overview [Zea mays]

Zhang, Y.; Maximova, S.N.; Guiltinan, M.J. Characterization of a stearoyl-acyl carrier protein desaturase gene family from chocolate tree, Theobroma cacao L (2015), Front. Plant Sci., 6, 239 .
Organisms: Theobroma cacao
Natural substrates and products: stearoyl-[acyl-carrier protein] + 2 reduced ferredoxin [iron-sulfur] cluster + O2 + 2 H+ -> oleoyl-[acyl-carrier protein] + 2 oxidized ferredoxin [iron-sulfur] cluster + 2 H2O
Cofactors: Ferredoxin
Metals and ions: Fe2+ (ferredoxin-[iron-sulfur] cluster)
Function: physiological function (activity of TcSAD1 is possibly involved in the synthesis and accumulation of oleate in cacao embryos)
Localisation: chloroplast stroma; mitochondrion (a mitochondrial targeting peptide is predicted in TcSAD3); a signal peptide related with the secretory pathway is detected in TcSAD4; soluble
Source tissue: embryo; flower; leaf; tissue-specific expression pattern of SAD isoforms in Theobroma cacao, expression of TcSAD5 is primarily detected in roots at low level; tissue-specific expression pattern of SAD isoforms in Theobroma cacao, genes TcSAD3 and TcSAD4 are predominantly expressed in unopened and open flowers, where the expression levels of TcSAD3 and TcSAD4 are significantly higher than any other SAD isoforms, the transcripts of both are barely detectable in all the other tissues, indicating that they are flower-specific genes; tissue-specific expression pattern of SAD isoforms in Theobroma cacao, TcSAD7 constitutivel expresses in all examined tissues with higher expression in roots and zygotic seeds at all developmental stages; tissue-specific expression pattern of SAD isoforms in Theobroma cacao, transcripts of TcSAD1 and TcSAD2 are detected in all the examined tissues, in which the expression levels of TcSAD1 are higher than those of TcSAD2; tissue-specific expression pattern of SAD isoforms in Theobroma cacao, transcripts of TcSAD6 and TcSAD8 are barely detected in any of the tissues analyzed, suggesting that they might be pseudogenes or expressed in a tissue, stage of development, or induction condition not tested; root; seed (zygotic, TcSAD relative expression and fatty acid composition in maturing cacao seeds, overview); seed (zygotic, TcSAD relative expression and fatty acid composition in maturing cacao seeds, overview, highest expression level of TcSAD7); seed (zygotic, TcSAD relative expression and fatty acid composition in maturing cacao seeds, overview. High expression level of TcSAD1)
Subunits: x * 33910, sequence calculation; x * 3794 0, sequence calculation; x * 41860, sequence calculation; x * 44080, sequence calculation; x * 44760, sequence calculation; x * 44830, sequence calculation; x * 45310, sequence calculation; x * 45390, sequence calculation; cacao SADs consist of 11 highly conserved alpha-helices. SAD isozymes share conserved overall protein structures in Theobroma cacao
pI: 5.33 (sequence calculation); 5.49 (sequence calculation); 5.87 (sequence calculation); 5.88 (sequence calculation); 6.05 (sequence calculation); 6.24 (sequence calculation); 6.39 (sequence calculation); 6.51 (sequence calculation)
Cloning: gene SAD1, cloned from leaves, DNA and amino acid sequence determination and analysis, sequence comparisons and phylogenetic analysis, real-time PCR isozyme expression analysis, recombinant expression in Arabidopsis thaliana homozygous fab2 mutant, ssi2 mutant background, driven by CaMV 35S promoter; gene SAD2, cloned from leaves, DNA and amino acid sequence determination and analysis, sequence comparisons and phylogenetic analysis, real-time PCR isozyme expression analysis, recombinant expression in Arabidopsis thaliana homozygous fab2 mutant, ssi2 mutant background, driven by CaMV 35S promoter; gene SAD3, cloned from leaves, DNA and amino acid sequence determination and analysis, sequence comparisons and phylogenetic analysis, real-time PCR isozyme expression analysis, recombinant expression in Arabidopsis thaliana homozygous fab2 mutant, ssi2 mutant background, driven by CaMV 35S promoter; gene SAD4, cloned from leaves, DNA and amino acid sequence determination and analysis, sequence comparisons and phylogenetic analysis, real-time PCR isozyme expression analysis, recombinant expression in Arabidopsis thaliana homozygous fab2 mutant, ssi2 mutant background, driven by CaMV 35S promoter; gene SAD5, cloned from leaves, DNA and amino acid sequence determination and analysis, sequence comparisons and phylogenetic analysis, real-time PCR isozyme expression analysis, recombinant expression in Arabidopsis thaliana homozygous fab2 mutant, ssi2 mutant background, driven by CaMV 35S promoter; gene SAD6, cloned from leaves, DNA and amino acid sequence determination and analysis, sequence comparisons and phylogenetic analysis, real-time PCR isozyme expression analysis, recombinant expression in Arabidopsis thaliana homozygous fab2 mutant, ssi2 mutant background, driven by CaMV 35S promoter; gene SAD7, cloned from leaves, DNA and amino acid sequence determination and analysis, sequence comparisons and phylogenetic analysis, real-time PCR isozyme expression analysis, SAD7 cannot be recombinantly expressed in Arabidopsis thaliana; gene SAD8, cloned from leaves, DNA and amino acid sequence determination and analysis, sequence comparisons and phylogenetic analysis, real-time PCR isozyme expression analysis

Ramesh, A.M.; Kesari, V.; Rangan, L. Characterization of a stearoyl-acyl carrier protein desaturase gene from potential biofuel plant, Pongamia pinnata L. (2014), Gene, 542, 113-121 .
Organisms: Pongamia pinnata
Natural substrates and products: stearoyl-[acyl-carrier protein] + 2 reduced ferredoxin [iron-sulfur] cluster + O2 + 2 H+ -> oleoyl-[acyl-carrier protein] + 2 oxidized ferredoxin [iron-sulfur] cluster + 2 H2O
Function: three dimensional structure molecular homology modeling and structure comparison, overview; physiological function (the enzyme may be involved in the regulation of plant seed growth and development)
Localisation: chloroplast
Source tissue: leaf; quantitative real-time PCR reveals that the gene shows marked distinct expression during different stages of seed developments. SAD gene displays tissue-specific expression patterns, the expression level in seeds and in leaf is significantly higher than in other tissues; seed
Subunits: x * 45040, sequence calculation; three dimensional structure molecular homology modeling and structure comparison, overview
Cloning: gene sad, multiple copy gene, DNA and amino acid sequence determination and analysis, sequence comparisons and phylogenetic analysis, quantitative real-time PCR enzyme expression analysis

Gao, L.; Sun, R.; Liang, Y.; Zhang, M.; Zheng, Y.; Li, D. Cloning and functional expression of a cDNA encoding stearoyl-ACP ?9-desaturase from the endosperm of coconut (Cocos nucifera L.) (2014), Gene, 549, 70-76 .
Organisms: Cocos nucifera
Metals and ions: Fe2+ (required)
Function: physiological function (the stearoyl-acyl carrier protein (ACP) desaturase (SAD), a plastidial DELTA9 desaturase from the endosperm of coconut, plays a key role in the properties of the majority of cellular glycerolipids. The DELTA9 fatty acid desaturase is a critical enzyme in the synthesis of unsaturated fatty acids, which has the capability to convert palmitic acid (16:0) or stearic acid (18:0) into palmitoleic acid (16:1) or oleic acid (18:1), respectively)
Localisation: chloroplast
Source tissue: endosperm; leaf; the yield of CocoFAD is the highest in the endosperm of 8-month-old coconut and leaf, the yield is reduced to 50% of the highest level in the endosperm of 15-month-old coconut; seed
Cloning: gene CocoFAD, isolated from a cDNA library prepared from the endosperm of coconut, DNA and amino acid sequence determmination and analysis, sequence comparisons and phylogenetic analysis and tree, real-time fluorescent quantitative PCR expresion analysis, recombinant expression in Saccharomyces cerevisiae strain INVSc1, the levels of palmitoleic acid (16:1) and oleic acid (18:1) are improved significantly, stearic acid (18:0) is reduced in recombinant cells

Parvini, F.; Sicardo, M.; Hosseini-Mazinani, M.; Martinez-Rivas, J.; Hernandez, M. Transcriptional analysis of stearoyl-acyl carrier protein desaturase genes from olive (Olea europaea) in relation to the oleic acid content of the virgin olive oil (2016), J. Agric. Food Chem., 64, 7770-7781 .
Organisms: Olea europaea
Natural substrates and products: stearoyl-[acyl-carrier protein] + 2 reduced ferredoxin [iron-sulfur] cluster + O2 + 2 H+ -> oleoyl-[acyl-carrier protein] + 2 oxidized ferredoxin [iron-sulfur] cluster + 2 H2O
Function: oleic acid is the main fatty acid in mesocarp and seed tissues; physiological function (lipid content and gene expression analyses indicate that isozyme OeSAD2 seems to be the main gene contributing to the oleic acid content of the olive fruit and, therefore, of the virgin olive oil); physiological function (lipid content and gene expression analyses of SAD isozymes indicate that isozyme OeSAD2 seems to be the main gene contributing to the oleic acid content of the olive fruit and, therefore, of the virgin olive oil. The olive microsomal oleate desaturase gene OeFAD2-2, but not OeSAD2, is responsible for the linoleic acid content in the virgin olive oil); physiological function (lipid content and gene expression analyses of SAD isozymes of SAD isozymes indicate that isozyme OeSAD2 seems to be the main gene contributing to the oleic acid content of the olive fruit and, therefore, of the virgin olive oil)
Source tissue: fruit; mesocarp (developing); fatty acid content and SAD isozyme expression levels during fruit mesocarp development, overview; seed
Cloning: gene SAD1, cloning of the isozyme from Olea europaea cv. Picual, DNA and amino acid sequence determination and analysis, isozyme sequence comparison and phylogenetic analysis, expression analysis; gene SAD2, cloning of the isozyme from Olea europaea cv. Picual, DNA and amino acid sequence determination and analysis, isozyme sequence comparison and phylogenetic analysis, expression analysis; gene SAD3, cloning of the isozyme from Olea europaea cv. Picual, DNA and amino acid sequence determination and analysis, isozyme sequence comparison and phylogenetic analysis, expression analysis

Hwangbo, K.; Ahn, J.; Lim, J.; Park, Y.; Liu, J.; Jeong, W. Overexpression of stearoyl-ACP desaturase enhances accumulations of oleic acid in the green alga Chlamydomonas reinhardtii (2014), Plant Biotechnol. Rep., 8, 135-142 .
Organisms: Chlamydomonas reinhardtii
Variants: n CrFAB2-overexpressing lines, oleic acid (18:1) content is increased by approximately 2.4fold compared to the wild-type control plants. Gene FAB2 overexpression result in the induction of FAD2 expression. Consistent with this result, the induction of linoleic acid (18:2) is also detected in CrFAB2-overexpressing lines, and total fatty acid content in these lines is induced by approximately 28% trough CrFAB2 overexpression compared to the wild-type control. Phenotypes, overview
Cloning: gene FAB2, sequence comparisons, semi-quantitative RT-PCR expression analysis, recombinant overexpression in Chlamydomonas reinhardtii

Zhang, J.; Li, J.; Garcia-Ruiz, H.; Bates, P.D.; Mirkov, T.E.; Wang, X. A stearoyl-acyl carrier protein desaturase, NbSACPD-C, is critical for ovule development in Nicotiana benthamiana (2014), Plant J., 80, 489-502 .
Organisms: Nicotiana benthamiana
Function: malfunction (the isozyme A-C triple knockdown plants display severe growth phenotypes, including spontaneous cell death and dwarfing. While no vegetative morphologic abnormality is observed in individual NbSACPD-A, -B, or -C knockdown plants, strikingly, NbSACPD-C knockdown plants produce small fruits with aborted ovules. Reciprocal crosses with wild-type and NbSACPD-C knockdown plants reveal that knocking down NbSACPD-C expression causes female, but not male, sterility. Arrested ovule development and significantly altered lipid composition in ovaries are observed in NbSACPD-C knockdown plants, consistent with the predominant NbSACPD-C expression in ovules. The ovule development defect is fully complemented by coexpressing an amiRNA-resistant NbSACPD-C variant in the NbSACPD-C knockdown background, further supporting a specific requirement for NbSACPD-C in female fertility. Phenotypes, overview); malfunction (the isozyme A-C triple knockdown plants display severe growth phenotypes, including spontaneous cell death and dwarfing. While no vegetative morphologic abnormality is observed in individual NbSACPD-A, -B, or -C knockdown plants, strikingly, NbSACPD-C knockdown plants show a highly altered phenotype, overview. Phenotypes, overview); physiological function (all three isozymes of SAD participate in fatty acid desaturation in Nicotiana benthamiana, roles of SACPD isozymes in biotic and abiotic stresses); physiological function (the stearoyl-acyl carrier protein desaturase, NbSACPD-C, is critical for ovule development, all three isozymes of SAD participate in fatty acid desaturation in Nicotiana benthamiana, roles of SACPD isozymes in biotic and abiotic stresses)
Localisation: chloroplast
Source tissue: ovary
Variants: knockdown of the expression of individual or combinations of NbSACPD isozymes by an artificial microRNA approach results in significantly reduced accumulation of 18C unsaturated fatty acids and elevated levels of 18:0-fatty acid in leaves, indicating that all three genes A-C participate in fatty acid desaturation. Knockdown of NbSACPD-C expression via VIGS causes seedlessness in Nicotiana benthamiana and alters lipids profiles in the ovary. Phenotypes, overview; knockdown of the expression of individual or combinations of NbSACPD isozymes by an artificial microRNA approach results in significantly reduced accumulation of 18C unsaturated fatty acids and elevated levels of 18:0-fatty acid in leaves, indicating that all three genes A-C participate in fatty acid desaturation. Phenotypes, overview
Cloning: gene NbSACPD-A, DNA and amino acid sequence determination and analysis, sequence comparisons and phylogenetic analysis; gene NbSACPD-B, DNA and amino acid sequence determination and analysis, sequence comparisons and phylogenetic analysis; gene NbSACPD-C, DNA and amino acid sequence determination and analysis, sequence comparisons and phylogenetic analysis

Enzyme: EC 1.14.19.2: stearoyl-[acyl-carrier-protein] 9-desaturase.
Dyer 2005, Protein: desA2 (P9WNZ5), desA1 (P9WNZ7) (desA2 (P9WNZ5): H37Rv,variant DesA2; desA1 (P9WNZ7): H37Rv, variants DesA1) [Mycobacterium tuberculosis, Mycobacterium tuberculosis H37Rv]
Dyer 2005, Names used: acyl-ACP-desaturase [Mycobacterium tuberculosis]; DesA1 [Mycobacterium tuberculosis]; DesA2 [Mycobacterium tuberculosis]
Cho 2009, Names used: SAD; stearoyl-ACP desaturase
Luo 2009, Protein: SAD (A8D2K7)
Luo 2009, Names used: CSAD; SAD; stearoyl-acyl carrier protein desaturase
Cao 2010, Protein: FAB2 (O22832)
Cao 2010, Names used: S-ACP-DES; SSI2 desaturase; stearoyl-acyl carrier protein desaturase
Shilman 2011, Names used: ahSAD3A; ahSAD3B; stearoyl-acyl carrier protein desaturase
Schlueter 2011, Names used: OeSAD2 [Ophrys sphegodes]; OeSAD3 [Ophrys sphegodes subsp. sphegodes]; OsSAD1 [Ophrys sphegodes]; OsSAD2 [Ophrys sphegodes]; OsSAD3 [Ophrys sphegodes]; stearoyl-acyl carrier protein desaturase [Ophrys sphegodes, Ophrys sphegodes subsp. sphegodes]
Hwangbo 2014a, Protein: CHLRE_17g701700v5 (A8IQB8)
Hwangbo 2014a, Names used: FAB2; stearoyl-ACP desaturase
Shelley 2013, Names used: SLL1 (gene name, SHORT LATERAL ROOT LENGTH1); stearoyl-acyl carrier protein fatty acid desaturase
Liu 2012, Protein: SAD (D0V0B8) [Chromochloris zofingiensis, Chromochloris zofingiensis ATCC 30412]
Liu 2012, Names used: SAD [Chromochloris zofingiensis]; stearoyl-ACP desaturase [Chromochloris zofingiensis]; stearoyl-acyl carrier protein desaturase [Chromochloris zofingiensis]
Ruddle 2014, Names used: DELTA9-stearoyl-ACP-desaturase-C; SACPD-C
Scaglia 2014, Protein: S-ACP-DES3 (Q9LF05)
Scaglia 2014, Names used: S-ACP-DES3; stearoyl-acyl carrier protein desaturase 3
de Jaeger 2017, Protein: CHLRE_17g701700v5 (A8IQB8) [Chlamydomonas reinhardtii, Chlamydomonas reinhardtii 330]
de Jaeger 2017, Names used: FAB2 [Chlamydomonas reinhardtii]; SAD [Chlamydomonas reinhardtii]; stearoyl-ACP desaturase [Chlamydomonas reinhardtii]
Du 2016, Protein: S-ACP-DES1 (Q9LF04) [Arabidopsis thaliana]; SAD1 (B4F9Q1) [Zea mays]
Du 2016, Names used: AtSAD1 [Arabidopsis thaliana]; SAD1 [Arabidopsis thaliana, Zea mays]; stearoyl-acyl carrier protein desaturase-1 [Arabidopsis thaliana, Zea mays]; ZmSAD1 [Zea mays]
Zhang 2015, Protein: SAD2 (A0A0F6SYT9), A0A0F6SYU0, SAD1 (A0A0F6X2R5), A0A0F6X2V1, SAD7 (A0A0F6ZN15), SAD3 (A0A0F6ZN93), A0A0F6ZNE1, SAD5 (A0A0F6ZQT3)
Zhang 2015, Names used: SAD; SAD1; SAD2; SAD3; SAD4; SAD6; SAD7; SAD8; stearoyl-ACP desaturase; stearoyl-acyl carrier protein desaturase; Tc01g009910 (locus name); Tc04g005590 (locus name); Tc04g017510 (locus name); Tc04g017520 (locus name); Tc04g017540 (locus name); Tc05g012840 (locus name); Tc08g012550 (locus name); Tc09g024040 (locus name); TcSAD1; TcSAD2; TcSAD3; TcSAD4; TcSAD5; TcSAD6; TcSAD7; TcSAD8
Ramesh 2014, Protein: S5U3F4 (i.e. Millettia pinnata or Cytisus pinnatus)
Ramesh 2014, Names used: PpSAD; SAD; stearoyl-ACP desaturase
Gao 2014, Protein: A0A0C4MIW7
Gao 2014, Names used: acyl-[acyl-carrier-protein] desaturase (UniProt); DELTA9 desaturase; FAB; SAD; stearoyl-ACP desaturase; stearoyl-acyl carrier protein (ACP) desaturase
Parvini 2016, Protein: A0A0D4D8J5, A0A1D6ZNQ5, A0A1D6ZNR4 (A0A0D4D8J5: cvs. Hojiblanca, Picudo, Manzanilla, Picual and Arbequina; A0A1D6ZNQ5: cvs. Hojiblanca, Picudo, Manzanilla, Picual and Arbequina; A0A1D6ZNR4: cvs. Hojiblanca, Picudo, Manzanilla, Picual and Arbequina)
Parvini 2016, Names used: SAD1; SAD2; SAD3; stearoyl-acyl carrier protein desaturase
Hwangbo 2014b, Protein: CHLRE_17g701700v5 (A8IQB8)
Hwangbo 2014b, Names used: CrFAB2; FAB2; stearoyl-ACP desaturase
Zhang 2014, Protein: A0A060IKL1, A0A060INU6, A0A060IVB8
Zhang 2014, Names used: NbSACPD-A; NbSACPD-B; NbSACPD-C; stearoyl-acyl carrier protein desaturase